L-valine biosynthesis in Burkholderia cenocepacia (strain HI2424)

Class: Amino-acid biosynthesis

Sub-pathway: L-valine from pyruvate
Step 2 of 4: Ketol-acid reductoisomerase (NADP(+)), gene ilvC (Bcen2424_2263), UniProt A0K937, EC 1.1.1.86
  (2R)-2,3-dihydroxy-3-methylbutanoate + NADP(+) = (2S)-2-acetolactate + NADPH + H(+) [RHEA:22068]
  (2R,3R)-2,3-dihydroxy-3-methylpentanoate + NADP(+) = (S)-2-ethyl-2-hydroxy-3-oxobutanoate + NADPH + H(+) [RHEA:13493]
  Cofactors: Mg(2+)
  Evidence for the pathway: by sequence model
